Fatty acids
Signed pathway graph from Reactome. Organism: Homo sapiens.
Genes (3): CYP4A11, CYP4B1, CYP4F12

- H+ activates or gives rise to (+) 12-Hydroxydodecanoic acid; TPN; H2O
- Lauric acid activates or gives rise to (+) TPN; H2O; 12-Hydroxydodecanoic acid
- O2 activates or gives rise to (+) 12-Hydroxydodecanoic acid; TPN; H2O
- TPNH activates or gives rise to (+) 12-Hydroxydodecanoic acid; TPN; H2O
- Arachidonate activates or gives rise to (+) TPN; H2O
- CYP4A11 activates or gives rise to (+) 12-Hydroxydodecanoic acid
- CYP4B1 activates or gives rise to (+) TPN
- CYP4F12 activates or gives rise to (+) H2O